Organism: Homo sapiens
Source: PhosphoSitePlus kinase-substrate dataset
Notation: residue and position, then seven residues on each side, with modifiable residues in lower case

Substrates (1):
- GJB1 (gap junction protein beta 1): Y243 GHRLsPEyKQNEINk (in vivo and in vitro)

Kinase: EPHB1 (EPH receptor B1)
